An enzyme

Reaction:
- 10-formyltetrahydrofolate + H2O = formate + tetrahydrofolate

Reactions in KEGG:
- 10-Formyltetrahydrofolate + H2O <=> Formate + Tetrahydrofolate (R00944)

Substrates:
- 10-formyltetrahydrofolate; H2O

Products:
- formate; tetrahydrofolate

Pathways:
- Glyoxylate and dicarboxylate metabolism (map00630)
- One carbon pool by folate (map00670)
- Metabolic pathways (map01100)

This enzyme is formyltetrahydrofolate deformylase.
EC 3.5.1.10
Class: Hydrolases > Acting on carbon-nitrogen bonds, other than peptide bonds > In linear amides
Systematic name: 10-formyltetrahydrofolate amidohydrolase

Orthologs:
- formyltetrahydrofolate deformylase (purU, K01433): Arabidopsis AT4G17360, AT5G47435; E. coli purU

History:
- EC 3.5.1.10 created 1961

References:
- Huennekens FM. Enzymatic deacylation of N10-formyltetrahydrofolic acid. Fed Proc 16:199 (1957)
